Protein: Gapdh (glyceraldehyde-3-phosphate dehydrogenase)
Organism: Rattus norvegicus
Source: PhosphoSitePlus regulatory sites
Protein type: Carbohydrate Metabolism - glycolysis and gluconeogenesis; EC 1.2.1.12; Oxidoreductase
UniProt: P04797

Modified sites with a known effect (1):
- T227 O-GlcNAc: PELNGKLtGMAFRVP | domain Gp_dh_C | function: molecular association, regulation; intracellular localization; protein conformation | protein binding: GAPDH (disrupted) | PMID 19022411
